Text mining of the figure suggests these Homo sapiens genes: TNF, TRAF2, CYLD, RIPK1, RIPK3, FADD, MLKL, TAB2, TAB3
Text mining of the figure suggests these Mus musculus genes: Tnf, Traf2, Cyld, Ripk1, Casp8, Ripk3, Fadd, Mlkl, Casp7, Casp3, Tab2, Tab3

Caption: Tumor necrosis factor alpha (TNFα) ligation to tumor necrosis factor receptor 1 (TNFR1) results in receptor-interacting serine/threonine-protein kinase 1 (RIPK1) mediated formation of complex-I, which is mediated by E3 ubiquitin ligases cellular inhibitor of apoptosis protein (cIAP1/2) (and/or X-linked inhibitor of apoptosis protein XIAP) and TNF receptor-associated factor 2 (TRAF2), as well as linear ubiquitination complex (LUBAC). Complex-I promotes survival and cytokine production via I-kappa-B-kinase (IKK)- and transforming growth factor-beta-activated kinase 1 (TAK1)-mediated nuclear factor kappa B (NF-κB) pathway activation. Apoptosis, RIPK1-dependent apoptosis (RDA) or necroptosis pathways may be activated to promote cell death following deubiquitination of RIPK1 by Cyld and/or A20. While canonical complex-IIa does not require RIPK1 kinase activity, RDA complex-IIa and complex-IIb/necrosome require RIPK1 kinase activity (*), which is inhibited by Nec-1s. Caspase8-caspase3 pathway is activated downstream of both canonical and RDA complex-IIa to promote apoptotic cell death, while Mixed lineage kinase domain-like protein (MLKL) phosphorylation and oligomerization downstream of complex-IIb/necrosome to promotes necrotic cell death.
Paper: Necroptosis and Cancer. Ayaz Najafov, et al. Trends Cancer. 2017 Apr;3(4):294-301. PMC5402749, F1
Pathway figure: Necroptosis and Cancer
